One subsystem of iMM904, a genome-scale metabolic model of Saccharomyces cerevisiae S288C: 3 reactions and 3 genes.

1. Xylose reductase, EC 1.1.1.307, 1.1.1.21
   H+ + NADPH + D-Xylose → NADP+ + Xylitol  (cytosol)
   Genes: GRE3
   Rhea 27447, 27448; KEGG R01431; MetaNetX MNXR105261

2. Xylitol dehydrogenase  D xyulose forming, EC 1.1.1.14, 1.1.1.9
   NAD+ + Xylitol → H+ + NADH + D-Xylulose  (cytosol)
   Genes: XYL2
   Rhea 20435, 20434; KEGG R01896; MetaNetX MNXR105262

3. Xylulokinase, EC 2.7.1.17
   ATP + D-Xylulose → ADP + H+ + D-Xylulose 5-phosphate  (cytosol)
   Genes: XKS1
   Rhea 10966, 10965; KEGG R01639; MetaNetX MNXR105255

Subsystem: Xylose Metabolism